References for The Ice Nucleation Protein Secretion System (INP-SS) Family (TC 9.B.133)
============================================================

Li, Q., Q. Yan, J. Chen, Y. He, J. Wang, H. Zhang, Z. Yu, and L. Li. (2012). Molecular Characterization of an Ice Nucleation Protein Variant (InaQ) from Pseudomonas syringae and the Analysis of Its Transmembrane Transport Activity in Escherichia coli. Int J Biol Sci 8: 1097-1108.